EC 4.1.2.5: L-threonine aldolase (BRENDA)
Reaction: L-threonine = glycine + acetaldehyde
Class: Lyases > Carbon-carbon lyases > Aldehyde-lyases
Synonyms: L-TA, L-threonine acetaldehyde-lyase, L-threonine aldolase
BRENDA pathways: threonine metabolism
KEGG pathways: Biosynthesis of secondary metabolites; Glycine, serine and threonine metabolism; Microbial metabolism in diverse environments
MetaCyc pathways: L-threonine degradation IV; glycine biosynthesis IV

Stoecklein, W.; Schmidt, H.L. Evidence for L-threonine cleavage and allo-threonine formation by different enzymes from Clostridium pasteurianum: threonine aldolase and serine hydroxymethyltransferase (1985), Biochem. J., 232, 621-622.
Organisms: Clostridium pasteurianum
Substrates and products: L-threonine -> glycine + acetaldehyde (no activity with L-allo-threonine)
Cofactors: pyridoxal 5'-phosphate
Inhibitors (-): acetaldehyde (the enzymic cleavage of L-threonine stops when about 30% of the amino acid is converted to glycine and acetaldehyde. By dialysis of the incubation medium against buffer the full activity of the enzyme is restored, product inhibition); glycine (the enzymic cleavage of L-threonine stops when about 30% of the amino acid is converted to glycine and acetaldehyde. By dialysis of the incubation medium against buffer the full activity of the enzyme is restored, product inhibition)
Ki: 0.01 mM for glycine (pH and temperature not specified in the publication); 0.4 mM for acetaldehyde (pH and temperature not specified in the publication)
pH optimum: 7

Dainty, R.H. Purification and properties of threonine aldolase from Clostridium pasteurianum (1970), Biochem. J., 117, 585-592.
Organisms: Clostridium pasteurianum
Substrates and products: L-threonine <=> glycine + acetaldehyde (the enzyme is highly specific for L-threonine, no activity with D-threonine, no activity with DL-allo-threonine)
Cofactors: pyridoxal 5'-phosphate
Inhibitors (-): 2-mercaptoethanol (activity is decreased to 20% of the original by treatment with cysteine plus mercaptoethanol. Most of the loss is regained on incubation with pyridoxal 5'-phosphate); cysteine (activity is decreased to 20% of the original by treatment with cysteine plus mercaptoethanol. Most of the loss is regained on incubation with pyridoxal 5'-phosphate); hydroxylamine (1 mM, complete inhibition); Semicarbazide (1 mM, complete inhibition)
KM: 0.42 mM for L-threonine (pH 7.0, 30°C)
pH optimum: 6.5-7
pH range: 6-7.8 (pH 6.0: about 80% of maximal activity, pH 7.8: about 80% of maximal activity)
Storage: 0-5°C, activity slowly decreases to 50% of the original activity after 10 days
Names used: L-threonine acetaldehyde-lyase

Riario-Sforza, G.; Pagani, R.; Marinello, E. Threonine aldolase and allothreonine aldolase in rat liver (1969), Eur. J. Biochem., 8, 88-92.
Organisms: Rattus norvegicus
Substrates and products: L-threonine <=> glycine + acetaldehyde
Source tissue: liver

Pagani, R.; Leoncini, R.; Terzuoli, L.; John, C.; Pizzichini, M.; Marinello, E. DL-Allothreonine and L-threonine aldolase in rat liver (1991), Biochem. Soc. Trans., 19, 346S.
Organisms: Rattus norvegicus
Substrates and products: L-threonine <=> glycine + acetaldehyde
Source tissue: liver

Dueckers, N.; Baer, K.; Simon, S.; Groeger, H.; Hummel, W. Threonine aldolases-screening, properties and applications in the synthesis of non-proteinogenic beta-hydroxy-alpha-amino acids (2010), Appl. Microbiol. Biotechnol., 88, 409-424.
Organisms: Clostridium pasteurianum, Escherichia coli, Pseudomonas aeruginosa, Pseudomonas sp., Pseudomonas sp. NCIMB10558
Substrates and products: L-allo-threonine -> ? [Escherichia coli, Pseudomonas sp., Pseudomonas sp. NCIMB10558]; L-threonine -> glycine + acetaldehyde (L-TA preferably accepts L-threonine as substrate) [Escherichia coli, Pseudomonas aeruginosa, Pseudomonas sp., Clostridium pasteurianum, Pseudomonas sp. NCIMB10558]
Cofactors: pyridoxal 5'-phosphate (dependent on) [Escherichia coli, Pseudomonas aeruginosa, Pseudomonas sp., Clostridium pasteurianum]
KM: 0.19 mM for L-allo-threonine (pH and temperature not specified in the publication) [Escherichia coli]; 10 mM for L-threonine (pH and temperature not specified in the publication) [Escherichia coli]; 14.6 mM for L-allo-threonine (pH and temperature not specified in the publication) [Pseudomonas sp.]; 14.7 mM for L-threonine (pH and temperature not specified in the publication) [Pseudomonas sp.]
Specific activity: specific activity of 31 units/mg, using L-threonine as substrate, pH and temperature not specified in the publication [Pseudomonas sp.]; the crude extract has a specific activity of 0.02 units/mg, the purified enzyme has a specific activity of 0.32 units/mg, pH and temperature not specified in the publication [Clostridium pasteurianum]
Purification: DEAE-cellulose column chromatography [Clostridium pasteurianum]; DEAE-Toyopearl column chromatography [Pseudomonas sp.]
Names used: L-TA [Escherichia coli, Pseudomonas aeruginosa, Pseudomonas sp., Clostridium pasteurianum]; L-threonine aldolase [Escherichia coli, Pseudomonas aeruginosa, Pseudomonas sp., Clostridium pasteurianum]

Karasek, M.A. Greenberg, D.M.: Studies on the properties of threonine aldolases (1957), J. Biol. Chem., 227, 191-205.
Organisms: Ovis aries
Substrates and products: L-threonine <=> glycine + acetaldehyde
Cofactors: pyridoxal 5'-phosphate
Metals and ions: no requirement for metal ions
Inhibitors (-): Cu2+; Hg2+; p-chloromercuribenzoate (0.01 mM, complete inhibition)
Source tissue: liver
pH optimum: 7.6
pH range: 6.5-8 (pH 6.5: about 60% of maximal activity, pH 8.0: about 40% of maximal activity)

Bulut, D.; Gr๖ger, H.; Hummel, W. Development of a growth-dependent selection system for identification of L-threonine aldolases (2015), Appl. Microbiol. Biotechnol., 99, 5875-5883 .
Organisms: Pseudomonas putida
Protein: ltaE (Q88R13)
Cofactors: pyridoxal 5'-phosphate (dependent on)
Application: biotechnology (development of a growth-dependent selection system for identification of L-threonine aldolases in Pseudomonas putida KT2440. The functionality is demonstrated with different growth studies by introducing recombinant, nonnative The functionality was demonstrated with different growth studies by introducing recombinant, nonnative threonine aldolases into the selection strain, restoring its deficiency in growth in minimal medium supplemented with DL-threo-beta-phenylserine as sole carbon source)

Fesko, K.; Strohmeier, G.A.; Breinbauer, R. Expanding the threonine aldolase toolbox for the asymmetric synthesis of tertiary alpha-amino acids (2015), Appl. Microbiol. Biotechnol., 99, 9651-9661 .
Organisms: Aeromonas veronii
Substrates and products: alpha-methyl-beta-phenylserine -> ?; D-alanine + 3-nitrobenzaldehyde -> beta-(3-nitrophenyl)-alpha-methyl-serine (23% conversion); D-alanine + benzaldehyde -> 2-amino-3-hydroxy-2-methyl-3-phenylpropanoic acid (10% conversion); D-alanine + hexanal -> 2-amino-3-hydroxy-2-methyloctanoic acid (4% conversion); D-beta-phenylserine -> glycine + benzaldehyde; D-serine + 3-nitrobenzaldehyde -> beta-(3-nitrophenyl)-alpha-hydroxymethyl-serine (2% conversion); D-serine + benzaldehyde -> 2-amino-3-hydroxy-2-hydroxymethyl-3-phenylpropanoic acid (4% conversion); D-threonine -> glycine + acetaldehyde
Cofactors: pyridoxal 5'-phosphate (pyridoxal 5'-phosphate-dependent enzyme)
KM: 2 mM for D-beta-phenylserine (25°C, pH 8.0); 2.76 mM for alpha-methyl-beta-phenylserine (25°C, pH 8.0); 10.9 mM for D-threonine (pH 8.0, temperature not specified in the publication)
kcat: 0.2 s-1 for D-threonine (pH 8.0, temperature not specified in the publication); 0.54 s-1 for alpha-methyl-beta-phenylserine (25°C, pH 8.0); 18.3 s-1 for D-beta-phenylserine (25°C, pH 8.0)
kcat/KM: 0.0027 mM-1 s-1 for D-threonine (pH 8.0, temperature not specified in the publication); 0.195 mM-1 s-1 for alpha-methyl-beta-phenylserine (25°C, pH 8.0); 9.2 mM-1 s-1 for D-beta-phenylserine (25°C, pH 8.0)
Cloning: overexpression in Escherichia coli
Names used: LTA

Wieteska, L.; Ionov, M.; Szemraj, J.; Feller, C.; Kolinski, A.; Gront, D. Improving thermal stability of thermophilic L-threonine aldolase from Thermotoga maritima (2015), J. Biotechnol., 199, 69-76 .
Organisms: Thermotoga maritima
Protein: TM_1744 (Q9X266)
Substrates and products: glycine + acetaldehyde <=> L-threonine; L-threonine <=> glycine + acetaldehyde
Cofactors: pyridoxal 5'-phosphate (dependent on)
Variants: A21C (L-threonine cleavage activity is similar to the activity of the wild-type enzyme); F85Y (L-threonine cleavage activity is about 65% of the activity of the wild-type enzyme); I124D (L-threonine cleavage activity is about 65% of the activity of the wild-type enzyme); rational design is applied to the enzyme to improve thermal stability by the incorporation of salt and disulfide bridges between subunits in the functional tetramer; P56C (L-threonine cleavage activity is about 95% of the activity of the wild-type enzyme, the mutant enzyme displays significantly enhanced stability compared to the wild type enzyme); Q22K (L-threonine cleavage activity is about 75% of the activity of the wild-type enzyme); S198D (L-threonine cleavage activity is about 110% of the activity of the wild-type enzyme); T59D (L-threonine cleavage activity is about 10% of the activity of the wild-type enzyme); V235C (L-threonine cleavage activity is about 110% of the activity of the wild-type enzyme); V29D (L-threonine cleavage activity is about 90% of the activity of the wild-type enzyme); W86E (the mutant enzyme displays enhanced activity, with stability similar to the wild type enzyme)
Subunits: tetramer (4 * 37000, SDS-PAGE)
Molecular weight: 37000 Da (SDS-PAGE)
Temperature optimum: 75 °C
Thermal stability: 75 °C (15 h, 50% loss of activity)
Cloning: the gene of L-threonine aldolase from Thermotoga maritima is cloned into c-LEctas expression vector pLE1A17 under control of the T7 promoter. Expression in Escherichia coli BL21(DE3)
Application: synthesis (threonine aldolase is a very promising enzyme that can be used to prepare biologically active compounds or building blocks for pharmaceutical industry. Rational design is applied to thermophilic threonine aldolase from Thermotoga maritima to improve thermal stability by the incorporation of salt and disulfide bridges between subunits in the functional tetramer)